One lipid class (a kind of Monoradylglycerols), from SwissLipids.
SMILES: [*]OCC(CO[*])O[*]

This is Monoalkylglycerol.